Vehicle Emissions (part 15 of 15)
Homo sapiens, Comparative Toxicogenomics Database, MeSH D001335

- [[[Vehicle Emissions results in increased abundance of Air Pollutants] which results in increased abundance of Nitrogen Dioxide] which results in increased negative regulation of cholesterol metabolic process] which results in decreased abundance of Cholesterol, HDL, in Serum (PMID 34417545)
- [[[Vehicle Emissions results in increased abundance of Air Pollutants] which results in increased abundance of Nitrogen Oxides] which results in increased negative regulation of cholesterol metabolic process] which results in decreased abundance of Cholesterol, HDL, in Serum (PMID 34417545)
- Vehicle Emissions affects negative regulation of interleukin-8 production, in Lung, Epithelial Cells, Cell Line, Tumor (PMID 23454527)
- [Vehicle Emissions results in increased abundance of Nitrogen Dioxide] which results in increased negative regulation of telomere maintenance, in Leukocytes, Telomere (PMID 31393792)
- [Vehicle Emissions results in increased abundance of Particulate Matter] which results in increased negative regulation of telomere maintenance, in Leukocytes, Telomere (PMID 31393792)
- [[APP protein co-treated with PSEN1 protein mutant form] results in increased susceptibility to [Vehicle Emissions results in increased abundance of Particulate Matter]] which results in increased neuron death, in Entorhinal Cortex (PMID 33971107)
- [[APP protein co-treated with PSEN1 protein mutant form] results in increased susceptibility to [Vehicle Emissions results in increased abundance of Particulate Matter]] which results in increased neuron death, in CA1 Region, Hippocampal (PMID 33971107)
- [Vehicle Emissions co-treated with Ozone] affects neutrophil homeostasis, in Neutrophils (PMID 27058360)
- [Air Pollutants results in increased abundance of Vehicle Emissions] which results in increased pigment accumulation in tissues, in Skin, Cells, Cultured (PMID 35150043)
- [Ascorbic Acid co-treated with neohesperidin co-treated with pycnogenols co-treated with Tocopherols co-treated with Hyaluronic Acid] inhibits the reaction [[Air Pollutants results in increased abundance of Vehicle Emissions] which results in increased pigment accumulation in tissues], in Skin, Cells, Cultured (PMID 35150043)
- [Vehicle Emissions co-treated with Biological Products] affects positive regulation of apoptotic process, in Lung, Epithelial Cells, Cell Line, Tumor (PMID 23454527)
- [[[Vehicle Emissions results in increased abundance of Particulate Matter] which results in decreased expression of MDM2 protein] which results in increased expression of TP53 protein] which results in increased positive regulation of apoptotic process, in Human Umbilical Vein Endothelial Cells, Cells, Cultured (PMID 28013216)
- [[Vehicle Emissions results in increased abundance of Particulate Matter] which results in increased expression of MDM2 protein] which results in increased positive regulation of autophagy, in Human Umbilical Vein Endothelial Cells, Cells, Cultured (PMID 28013216)
- [Vehicle Emissions results in increased abundance of Particulate Matter] which results in increased positive regulation of autophagy, in Human Umbilical Vein Endothelial Cells, Cells, Cultured (PMID 28013216)
- Acetylcysteine promotes the reaction [[Vehicle Emissions co-treated with Biological Products] affects positive regulation of cell death], in Lung, Epithelial Cells, Cell Line, Tumor (PMID 23454527)
- pyrazolanthrone promotes the reaction [[Vehicle Emissions co-treated with Biological Products] affects positive regulation of cell death], in Lung, Epithelial Cells, Cell Line, Tumor (PMID 23454527)
- Vehicle Emissions affects positive regulation of cell death, in Brain, Microvessels, Endothelial Cells, Cells, Cultured (PMID 23542817)
- Vehicle Emissions results in increased positive regulation of cell death, in Lung, Epithelial Cells, Cell Line (PMID 23900936)
- Vehicle Emissions affects positive regulation of cellular response to oxidative stress, in Brain, Microvessels, Endothelial Cells, Cells, Cultured (PMID 23542817)
- Vehicle Emissions affects positive regulation of cytokine production involved in inflammatory response, in Blood, Monocytes, Cell Line, Tumor (PMID 23670201)
- Vehicle Emissions affects positive regulation of cytokine production involved in inflammatory response, in Lung, Epithelial Cells, Cell Line (PMID 23670201)
- Vehicle Emissions results in increased positive regulation of cytolysis, in Bronchi, Epithelial Cells, Cells, Cultured (PMID 27190060)
- [Vehicle Emissions results in increased abundance of Particulate Matter] which results in increased positive regulation of epithelial to mesenchymal transition, in Bronchi, Epithelial Cells, Cell Line (PMID 30010986)
- [[Vehicle Emissions results in increased abundance of Particulate Matter] which results in increased positive regulation of hydrogen peroxide biosynthetic process] which results in increased abundance of Hydrogen Peroxide, in Lung, Epithelial Cells, Fibroblasts, Cells, Cultured (PMID 32525552)
- [[Vehicle Emissions results in increased abundance of Air Pollutants] which results in increased abundance of Nitrogen Dioxide] which results in increased positive regulation of interleukin-10 production, in Serum (PMID 28669936)
- [[Vehicle Emissions results in increased abundance of Air Pollutants] which results in increased abundance of Particulate Matter] which results in increased positive regulation of interleukin-10 production, in Serum (PMID 28669936)
- [[Vehicle Emissions results in increased abundance of Air Pollutants] which results in increased abundance of Nitrogen Dioxide] which results in increased positive regulation of interleukin-13 production, in Blood (PMID 28669936)
- [[Vehicle Emissions results in increased abundance of Air Pollutants] which results in increased abundance of Carbon] which results in increased positive regulation of interleukin-1 beta production, in Blood (PMID 26276052)
- [FGB gene SNP results in increased susceptibility to Vehicle Emissions] which results in increased positive regulation of interleukin-6 production, in Plasma (PMID 19750100)
- [IL6 gene SNP results in increased susceptibility to Vehicle Emissions] which results in increased positive regulation of interleukin-6 production, in Plasma (PMID 19750100)
- [[Vehicle Emissions results in increased abundance of Air Pollutants] which results in increased abundance of Nitrogen Dioxide] which results in increased positive regulation of interleukin-6 production, in Serum (PMID 28669936)
- [[Vehicle Emissions results in increased abundance of Air Pollutants] which results in increased abundance of Particulate Matter] which results in increased positive regulation of interleukin-6 production, in Serum (PMID 28669936)
- Cytochalasin D inhibits the reaction [Vehicle Emissions affects positive regulation of interleukin-8 production], in Blood, Monocytes, Cell Line, Tumor (PMID 23670201)
- Cytochalasin D inhibits the reaction [Vehicle Emissions affects positive regulation of interleukin-8 production], in Lung, Epithelial Cells, Cell Line (PMID 23670201)
- Vehicle Emissions affects positive regulation of interleukin-8 production, in Blood, Monocytes, Cell Line, Tumor (PMID 23670201)
- Vehicle Emissions affects positive regulation of interleukin-8 production, in Lung, Epithelial Cells, Cell Line (PMID 23670201)
- Vehicle Emissions results in increased positive regulation of leucine import across plasma membrane, in Lung, Epithelial Cells, Cell Line, Transformed (PMID 26621329)
- Vehicle Emissions results in increased positive regulation of necrotic cell death, in Lung, Cell Line (PMID 30081072)
- Vehicle Emissions results in increased positive regulation of p38MAPK cascade, in Lung, Epithelial Cells, Cell Line (PMID 23900936)
- [Vehicle Emissions results in increased abundance of Particulate Matter] which results in increased positive regulation of prostaglandin secretion, in Bronchi, Epithelial Cells, Cell Line (PMID 30010986)
- [Vehicle Emissions results in increased abundance of Particulate Matter] which results in increased positive regulation of protein import into nucleus, in Endothelial Cells, Cell Line (PMID 28264691)
- [[Vehicle Emissions results in increased abundance of Particulate Matter] which results in increased positive regulation of protein import into nucleus] which affects the localization of NFE2L2 protein, in Endothelial Cells, Cell Line (PMID 28264691)
- Vehicle Emissions results in increased positive regulation of protein import into nucleus, in Endothelial Cells, Cell Line (PMID 30081072)
- [Vehicle Emissions results in increased positive regulation of protein import into nucleus] which affects the localization of NFE2L2 protein, in Endothelial Cells, Cell Line (PMID 30081072)
- [Vehicle Emissions results in increased positive regulation of protein import into nucleus] which affects the localization of RELA protein, in Endothelial Cells, Cell Line (PMID 30081072)
- Vehicle Emissions affects positive regulation of reactive oxygen species metabolic process, in Brain, Microvessels, Endothelial Cells, Cells, Cultured (PMID 23542817)
- Vehicle Emissions results in increased positive regulation of response to DNA damage stimulus, in A549 Cells (PMID 28457874)
- [Vehicle Emissions results in increased positive regulation of response to DNA damage stimulus] which results in increased expression of H2AX protein modified form, in A549 Cells (PMID 28457874)
- Acetylcysteine inhibits the reaction [[Vehicle Emissions results in increased abundance of Particulate Matter] which results in increased positive regulation of superoxide anion generation], in Human Umbilical Vein Endothelial Cells, Cells, Cultured, Mitochondria (PMID 28013216)
- [Vehicle Emissions results in increased abundance of Particulate Matter] which results in increased positive regulation of superoxide anion generation, in Human Umbilical Vein Endothelial Cells, Cells, Cultured, Mitochondria (PMID 28013216)
- [[Vehicle Emissions results in increased abundance of Air Pollutants] which results in increased abundance of Nitrogen Dioxide] which results in increased positive regulation of tumor necrosis factor production, in Blood (PMID 28669936)
- [Acetylcysteine co-treated with Ascorbic Acid] promotes the reaction [[Vehicle Emissions results in increased abundance of Particulate Matter] which results in increased positive regulation of vasoconstriction], in Brachial Artery (PMID 26599707)
- AGTR1 gene SNP affects the reaction [[Vehicle Emissions results in increased abundance of Particulate Matter] which results in increased positive regulation of vasoconstriction], in Brachial Artery (PMID 26599707)
- TRPV1 gene SNP affects the reaction [[Vehicle Emissions results in increased abundance of Particulate Matter] which results in increased positive regulation of vasoconstriction], in Brachial Artery (PMID 26599707)
- [Vehicle Emissions results in increased abundance of Particulate Matter] which results in increased positive regulation of vasoconstriction, in Brachial Artery (PMID 26599707)
- Vehicle Emissions results in decreased protein dephosphorylation, in Lung, Epithelial Cells, Cells, Cultured (PMID 18926838)
- Acetylcysteine inhibits the reaction [[[Vehicle Emissions results in increased abundance of Particulate Matter] which results in increased protein import into nucleus] which affects the localization of AHR protein], in Keratinocytes, Cell Line, Cell Nucleus (PMID 31551408)
- [Vehicle Emissions results in increased abundance of Particulate Matter] which results in increased protein import into nucleus, in Keratinocytes, Cell Line, Cytosol (PMID 31551408)
- [Vehicle Emissions results in increased abundance of Particulate Matter] which results in increased protein import into nucleus, in Foreskin, Epidermis, Keratinocytes, Cells, Cultured, Cytosol (PMID 31551408)
- [[Vehicle Emissions results in increased abundance of Particulate Matter] which results in increased protein import into nucleus] which affects the localization of AHR protein, in Keratinocytes, Cell Line, Cell Nucleus (PMID 31551408)
- [[Vehicle Emissions results in increased abundance of Particulate Matter] which results in increased protein import into nucleus] which affects the localization of AHR protein, in Foreskin, Epidermis, Keratinocytes, Cells, Cultured, Cell Nucleus (PMID 31551408)
- naringenin inhibits the reaction [[[Vehicle Emissions results in increased abundance of Particulate Matter] which results in decreased protein insertion into plasma membrane] which affects the localization of CFTR protein], in Lung, Cell Line, Tumor (PMID 31301536)
- Roflumilast inhibits the reaction [[[Vehicle Emissions results in increased abundance of Particulate Matter] which results in decreased protein insertion into plasma membrane] which affects the localization of CFTR protein], in Lung, Cell Line, Tumor (PMID 31301536)
- [Vehicle Emissions results in increased abundance of Particulate Matter] which results in decreased protein insertion into plasma membrane, in Lung, Cell Line, Tumor (PMID 31301536)
- [[Vehicle Emissions results in increased abundance of Particulate Matter] which results in decreased protein insertion into plasma membrane] which affects the localization of CFTR protein, in Lung, Cell Line, Tumor (PMID 31301536)
- naringenin inhibits the reaction [[Vehicle Emissions results in increased abundance of Particulate Matter] which results in increased protein secretion], in Lung, Cell Line, Tumor (PMID 31301536)
- [Vehicle Emissions results in increased abundance of Particulate Matter] which results in increased protein secretion, in Lung, Cell Line, Tumor (PMID 31301536)
- Vehicle Emissions results in decreased protein tyrosine phosphatase activity, in Lung, Epithelial Cells, Cells, Cultured (PMID 18926838)
- Vehicle Emissions results in decreased psychomotor behavior, in Brain (PMID 20019914)
- Acetylcysteine inhibits the reaction [[Vehicle Emissions results in increased abundance of Particulate Matter] which results in increased reactive oxygen species biosynthetic process], in Keratinocytes, Cell Line, Intracellular Space (PMID 31551408)
- Acetylcysteine inhibits the reaction [[Vehicle Emissions results in increased abundance of Particulate Matter] which results in increased reactive oxygen species biosynthetic process], in Foreskin, Epidermis, Keratinocytes, Cells, Cultured, Intracellular Space (PMID 31551408)
- AHR protein affects the reaction [[Vehicle Emissions results in increased abundance of Particulate Matter] which results in increased reactive oxygen species biosynthetic process], in Keratinocytes, Cell Line, Intracellular Space (PMID 31551408)
- AHR protein affects the reaction [[Vehicle Emissions results in increased abundance of Particulate Matter] which results in increased reactive oxygen species biosynthetic process], in Foreskin, Epidermis, Keratinocytes, Cells, Cultured, Intracellular Space (PMID 31551408)
- CAT protein inhibits the reaction [Vehicle Emissions results in increased reactive oxygen species biosynthetic process], in A549 Cells (PMID 25983017)
- Fish Oils inhibits the reaction [[Vehicle Emissions results in increased abundance of Particulate Matter] which results in increased reactive oxygen species biosynthetic process], in Keratinocytes, Cell Line (PMID 30669248)
- [Vehicle Emissions results in increased abundance of Particulate Matter] which results in increased reactive oxygen species biosynthetic process, in Keratinocytes, Cell Line, Intracellular Space (PMID 31551408)
- [Vehicle Emissions results in increased abundance of Particulate Matter] which results in increased reactive oxygen species biosynthetic process, in Foreskin, Epidermis, Keratinocytes, Cells, Cultured, Intracellular Space (PMID 31551408)
- [Vehicle Emissions results in increased abundance of Particulate Matter] which results in increased reactive oxygen species biosynthetic process, in Keratinocytes, Cell Line (PMID 30669248)
- [Vehicle Emissions results in increased abundance of Particulate Matter] which results in increased reactive oxygen species biosynthetic process, in Neurons, Cell Line, Tumor, Intracellular Space (PMID 31099309)
- Vehicle Emissions results in increased reactive oxygen species biosynthetic process, in A549 Cells (PMID 25983017)
- Vehicle Emissions results in increased reactive oxygen species biosynthetic process, in Human Umbilical Vein Endothelial Cells (PMID 23148895)
- Vehicle Emissions results in increased reactive oxygen species biosynthetic process, in Human Umbilical Vein Endothelial Cells, Cells, Cultured (PMID 29108743)
- Acetylcysteine inhibits the reaction [Vehicle Emissions analog results in increased reactive oxygen species metabolic process], in Bronchi, Epithelial Cells, Cell Line (PMID 12730081)
- Acetylcysteine inhibits the reaction [Vehicle Emissions results in increased reactive oxygen species metabolic process], in Pulmonary Alveoli, Epithelial Cells, Cell Line (PMID 17449795)
- Acetylcysteine inhibits the reaction [Vehicle Emissions results in increased reactive oxygen species metabolic process], in Lung, Epithelial Cells, Cell Line, Tumor (PMID 16076765)
- caffeic acid phenethyl ester inhibits the reaction [Vehicle Emissions results in increased reactive oxygen species metabolic process], in Ear, Middle, Epithelial Cells, Cells, Cultured (PMID 24224404)
- CAT protein inhibits the reaction [Vehicle Emissions analog results in increased reactive oxygen species metabolic process], in Bronchi, Epithelial Cells, Cell Line (PMID 12730081)
- HMOX1 protein inhibits the reaction [Vehicle Emissions analog results in increased reactive oxygen species metabolic process], in Microvessels, Endothelial Cells (PMID 25620054)
- NOX4 mutant form inhibits the reaction [Vehicle Emissions results in increased reactive oxygen species metabolic process], in Pulmonary Alveoli, Epithelial Cells, Cell Line (PMID 17449795)
- tin protoporphyrin IX promotes the reaction [Vehicle Emissions analog results in increased reactive oxygen species metabolic process], in Microvessels, Endothelial Cells (PMID 25620054)
- TXN protein inhibits the reaction [Vehicle Emissions results in increased reactive oxygen species metabolic process], in Cell Line, Tumor (PMID 16298680)
- TXN protein inhibits the reaction [Vehicle Emissions results in increased reactive oxygen species metabolic process], in Lung, Epithelial Cells, Cell Line, Tumor (PMID 16298680)
- Vehicle Emissions affects reactive oxygen species metabolic process, in B-Lymphocytes, Cell Line (PMID 23567252)
- Vehicle Emissions affects reactive oxygen species metabolic process, in A549 Cells (PMID 23567252)
- [Vehicle Emissions affects reactive oxygen species metabolic process] which results in increased abundance of Reactive Oxygen Species, in B-Lymphocytes, Cell Line (PMID 23567252)
- [Vehicle Emissions affects reactive oxygen species metabolic process] which results in increased abundance of Reactive Oxygen Species, in A549 Cells (PMID 23567252)
- Vehicle Emissions analog results in increased reactive oxygen species metabolic process, in Monocytes, Cell Line, Tumor (PMID 21842833)
- Vehicle Emissions analog results in increased reactive oxygen species metabolic process, in Lung, Pulmonary Alveoli, Epithelial Cells, Cell Line (PMID 21842833)
- Vehicle Emissions analog results in increased reactive oxygen species metabolic process, in Human Umbilical Vein Endothelial Cells (PMID 21842833)
- Vehicle Emissions analog results in increased reactive oxygen species metabolic process, in Nasal Cavity, Cells, Cultured (PMID 12730081)
- Vehicle Emissions analog results in increased reactive oxygen species metabolic process, in Bronchi, Epithelial Cells, Cell Line (PMID 12730081)
- Vehicle Emissions analog results in increased reactive oxygen species metabolic process, in Microvessels, Endothelial Cells (PMID 25620054)
- [Vehicle Emissions results in increased abundance of Particulate Matter] which results in increased reactive oxygen species metabolic process, in A549 Cells (PMID 37832483)
- [Vehicle Emissions results in increased abundance of Particulate Matter] which results in increased reactive oxygen species metabolic process, in Bronchi, Epithelial Cells, Cell Line, Transformed (PMID 37832483)
- [[Vehicle Emissions results in increased abundance of Particulate Matter] which results in increased reactive oxygen species metabolic process] which results in increased abundance of Reactive Oxygen Species, in A549 Cells, Intracellular Space (PMID 37832483)
- [[Vehicle Emissions results in increased abundance of Particulate Matter] which results in increased reactive oxygen species metabolic process] which results in increased abundance of Reactive Oxygen Species, in Bronchi, Epithelial Cells, Cell Line, Transformed, Intracellular Space (PMID 37832483)
- [[Vehicle Emissions results in increased abundance of Particulate Matter] which results in increased reactive oxygen species metabolic process] which results in increased abundance of Superoxides, in A549 Cells, Mitochondria (PMID 37832483)
- [[Vehicle Emissions results in increased abundance of Particulate Matter] which results in increased reactive oxygen species metabolic process] which results in increased abundance of Superoxides, in Bronchi, Epithelial Cells, Cell Line, Transformed, Mitochondria (PMID 37832483)
- Vehicle Emissions results in increased reactive oxygen species metabolic process, in Ear, Middle, Epithelial Cells, Cells, Cultured (PMID 24224404)
- Vehicle Emissions results in increased reactive oxygen species metabolic process, in Monocytes, Cell Line, Tumor (PMID 21842833)
- Vehicle Emissions results in increased reactive oxygen species metabolic process, in Lung, Pulmonary Alveoli, Epithelial Cells, Cell Line (PMID 21842833)
- Vehicle Emissions results in increased reactive oxygen species metabolic process, in Human Umbilical Vein Endothelial Cells (PMID 21842833)
- Vehicle Emissions results in increased reactive oxygen species metabolic process, in Bronchi, Pulmonary Alveoli, Epithelial Cells, Cells, Cultured (PMID 18049884)
- Vehicle Emissions results in increased reactive oxygen species metabolic process, in Pulmonary Alveoli, Epithelial Cells, Cell Line (PMID 17449795)
- Vehicle Emissions results in increased reactive oxygen species metabolic process, in Lung, Epithelial Cells, Cell Line, Tumor (PMID 16076765, 16298680)
- Vehicle Emissions results in increased reactive oxygen species metabolic process, in Bronchi, Epithelial Cells, Cell Line (PMID 12730081)
- Vehicle Emissions results in increased reactive oxygen species metabolic process, in Nasal Cavity, Cells, Cultured (PMID 12730081)
- [[Vehicle Emissions results in increased abundance of Air Pollutants] which results in increased abundance of Carbon] which affects regulation of blood pressure, in Cardiovascular System (PMID 26276052)
- [Vehicle Emissions results in increased abundance of Polycyclic Aromatic Hydrocarbons] which affects regulation of DNA methylation, in Blood (PMID 26671626)
- [[Air Pollutants, Occupational results in increased abundance of Vehicle Emissions] which results in increased abundance of Carbon] which affects regulation of gene expression, in Blood (PMID 27809917)
- [[Air Pollutants, Occupational results in increased abundance of Vehicle Emissions] which results in increased abundance of Particulate Matter] which affects regulation of gene expression, in Blood (PMID 27809917)
- [[Vehicle Emissions results in increased abundance of Air Pollutants] which results in increased abundance of Carbon] which affects regulation of heart contraction, in Heart (PMID 26276052)
- [IL6 promoter SNP affects the susceptibility to [[Vehicle Emissions results in increased abundance of Air Pollutants] which results in increased abundance of Particulate Matter]] which affects regulation of heart rate, in Heart (PMID 25133672)
- Vehicle Emissions affects regulation of heart rate by cardiac conduction, in Heart Ventricles (PMID 20194081)
- Vehicle Emissions affects regulation of mitochondrial membrane potential, in Monocytes, Cells, Cultured, Mitochondrial Membranes (PMID 23236439)
- Vehicle Emissions affects regulation of mitochondrial membrane potential, in T-Lymphocytes (PMID 25498254)
- [Vehicle Emissions results in increased abundance of Particulate Matter] which results in increased respiratory burst after phagocytosis, in Human Umbilical Vein Endothelial Cells, Cells, Cultured, Mitochondria (PMID 28013216)
- [[Vehicle Emissions results in increased abundance of Air Pollutants] which results in increased abundance of Nitrogen Dioxide] which results in decreased respiratory system process, in Lung (PMID 37141245)
- [[Vehicle Emissions results in increased abundance of Air Pollutants] which results in increased abundance of Particulate Matter] which results in decreased respiratory system process, in Lung (PMID 28179003)
- Curcumin inhibits the reaction [Vehicle Emissions promotes the reaction [Cisplatin results in decreased superoxide dismutase activity]], in HEK293 Cells (PMID 24113306)
- Curcumin inhibits the reaction [Vehicle Emissions results in decreased superoxide dismutase activity], in HEK293 Cells (PMID 24113306)
- Vehicle Emissions promotes the reaction [Cisplatin results in decreased superoxide dismutase activity], in HEK293 Cells (PMID 24113306)
- Vehicle Emissions results in decreased superoxide dismutase activity, in HEK293 Cells (PMID 24113306)
- Vehicle Emissions results in decreased telomere maintenance, in Leukocytes (PMID 19772576)
- CCL22 protein affects the reaction [[Dermatophagoides pteronyssinus antigen p 1 co-treated with Vehicle Emissions analog] results in increased T-helper 2 cell chemotaxis], in Blood Cells, Leukocytes, Mononuclear (PMID 12023397)
- [Dermatophagoides pteronyssinus antigen p 1 co-treated with Vehicle Emissions analog] results in increased T-helper 2 cell chemotaxis, in Blood Cells, Leukocytes, Mononuclear (PMID 12023397)
- Vehicle Emissions results in increased T-helper 2 cell chemotaxis, in Blood Cells (PMID 16890758)
- [[Vehicle Emissions results in increased abundance of Particulate Matter] which co-treated with Oleic Acid] results in increased triglyceride biosynthetic process, in Hep G2 Cells (PMID 31340670)
- [EDN1 protein co-treated with Vehicle Emissions] results in increased vasoconstriction, in Forearm (PMID 19687345)
- Vehicle Emissions inhibits the reaction [cyclo(Trp-Asp-Pro-Val-Leu) results in increased vasodilation], in Forearm (PMID 19687345)
- S-ethyl glutathione inhibits the reaction [Vehicle Emissions results in increased viral process], in Lung, Epithelial Cells, Cell Line, Tumor (PMID 15772371)
- Vehicle Emissions results in increased viral process, in Lung, Epithelial Cells, Cell Line, Tumor (PMID 15772371)
- Vehicle Emissions results in increased viral process, in Bronchi, Epithelial Cells (PMID 15772371)
- Vehicle Emissions results in increased viral process, in Nose, Epithelial Cells (PMID 15772371)
- [Vehicle Emissions results in increased viral process] which affects the localization of IRF9 protein, in Lung, Epithelial Cells, Cell Line, Tumor (PMID 15772371)
- [Vehicle Emissions results in increased viral process] which affects the localization of STAT1 protein modified form, in Lung, Epithelial Cells, Cell Line, Tumor (PMID 15772371)
- [Vehicle Emissions results in increased viral process] which results in increased expression of IFNB1 mRNA, in Lung, Epithelial Cells, Cell Line, Tumor (PMID 15772371)
- [Vehicle Emissions results in increased viral process] which results in increased expression of IFNB1 mRNA, in Bronchi, Epithelial Cells (PMID 15772371)
- [Vehicle Emissions results in increased viral process] which results in increased expression of IFNB1 mRNA, in Nose, Epithelial Cells (PMID 15772371)
- [Vehicle Emissions results in increased viral process] which results in increased expression of MX1 mRNA, in Lung, Epithelial Cells, Cell Line, Tumor (PMID 15772371)
- [Vehicle Emissions results in increased viral process] which results in increased expression of MX1 mRNA, in Bronchi, Epithelial Cells (PMID 15772371)
- [Vehicle Emissions results in increased viral process] which results in increased expression of MX1 mRNA, in Nose, Epithelial Cells (PMID 15772371)
- Vehicle Emissions results in increased wound healing, spreading of cells, in Thyroid Gland, Cell Line, Tumor (PMID 38098751)
